EC 5.3.1.1: triose-phosphate isomerase (BRENDA) (part 10 of 10)
Reaction: D-glyceraldehyde 3-phosphate = glycerone phosphate

Protein in Methanothermus fervidus DSM 2088: studied in [Kohlhoff 1996]
Substrates and products in Methanothermus fervidus DSM 2088: glycerone phosphate -> D-glyceraldehyde 3-phosphate [Kohlhoff 1996]

Protein in Pyrococcus woesei DSM 3773: tpiA (P62003) [Kohlhoff 1996]
Substrates and products in Pyrococcus woesei DSM 3773: glycerone phosphate -> D-glyceraldehyde 3-phosphate [Kohlhoff 1996]

Protein in Priestia megaterium DSM 319: tpiA (P35144) (strain DSM319) [Schläpfer 1992]

Protein in Methanococcoides burtonii DSM 6242: tpiA (Q12UK2) [Dhaunta 2013]

Protein in Trypanosoma cruzi Tulahuen 2: studied in [Aguilera 2016]

Protein in Mycoplasma gallisepticum passage 15: tpiA (Q7NAQ4) [Bao 2015]

Protein in Thermoplasma acidophilum DSM 17280: tpiA (Q9HLB6) [Park 2015]

References:
[Schläpfer 1992] Schläpfer, B.S.; Zuber, H. Cloning and sequencing of the genes encoding glyceraldehyde-3-phosphate dehydrogenase, phosphoglycerate kinase and triosephosphate isomerase (gap operon) from mesophilic Bacillus megaterium: comparison with corresponding sequences from thermophilic Bacillus stearothermophilus (1992), Gene, 122, 53-62.
[Kohlhoff 1996] Kohlhoff, M.; Dahm, A.; Hensel, R. Tetrameric triosephosphate isomerase from hyperthermophilic Archaea (1996), FEBS Lett., 383, 245-250.
[Dhaunta 2013] Dhaunta, N.; Arora, K.; Chandrayan, S.; Guptasarma, P. Introduction of a thermophile-sourced ion pair network in the fourth beta/alpha unit of a psychophile-derived triosephosphate isomerase from Methanococcoides burtonii significantly increases its kinetic thermal stability (2013), Biochim. Biophys. Acta, 1834, 1023-1033 .
[Aguilera 2016] Aguilera, E.; Varela, J.; Birriel, E.; Serna, E.; Torres, S.; Yaluff, G.; de Bilbao, N.; Aguirre-Lopez, B.; Cabrera, N.; Diaz Mazariegos, S.; de Gomez-Puyou, M.; Gomez-Puyou, A.; Perez-Montfort, R.; Minini, L.; Merlino, A.; Cerecetto, H.; Gonzalez, M.; Alvarez, G. Potent and selective inhibitors of Trypanosoma cruzi triosephosphate isomerase with concomitant inhibition of cruzipain Inhibition of parasite growth through multitarget activity (2016), ChemMedChem, 17, 1328-1338 .
[Bao 2015] Bao, S.; Chen, D.; Yu, S.; Chen, H.; Tan, L.; Hu, M.; Qiu, X.; Song, C.; Ding, C. Characterization of triosephosphate isomerase from Mycoplasma gallisepticum (2015), FEMS Microbiol. Lett., 362, fnv140 .
[Park 2015] Park, S.H.; Kim, H.S.; Park, M.S.; Moon, S.; Song, M.K.; Park, H.S.; Hahn, H.; Kim, S.J.; Bae, E.; Kim, H.J.; Han, B.W. Structure and stability of the dimeric triosephosphate isomerase from the thermophilic archaeon Thermoplasma acidophilum (2015), PLoS ONE, 10, e0145331 .